A KEGG ortholog group

Reactions catalysed:
  ATP + 2-epi-5-epi-Valiolone <=> ADP + 2-epi-5-epi-Valiolone 7-phosphate (R11185)

Pathways:
  Acarbose and validamycin biosynthesis (map00525)
  Metabolic pathways (map01100)
  Biosynthesis of secondary metabolites (map01110)

Modules:
  Acarbose biosynthesis, sedoheptulopyranose-7P => acarbose (M00814)

Functional classification:
  Enzymes > 2. Transferases > 2.7  Transferring phosphorus-containing groups > 2.7.1  Phosphotransferases with an alcohol group as acceptor > 2.7.1.188  this ortholog

This ortholog is 2-epi-5-epi-valiolone 7-kinase.
KEGG ortholog K19979
Symbol: acbM
EC: 2.7.1.188

Cross-references:
  COG: COG1940

References:
  Zhang CS et al. Biosynthesis of the C(7)-cyclitol moiety of acarbose in Actinoplanes species SE50/110. 7-O-phosphorylation of the initial cyclitol precursor leads to proposal of a new biosynthetic pathway. J Biol Chem 277:22853-62 (2002) doi:10.1074/jbc.M202375200
